# phthioceranic/hydroxyphthioceranic acid synthase
EC 2.3.1.287
Class: Transferases > Acyltransferases > Transferring groups other than aminoacyl groups
Systematic name: (S)-methylmalonyl-CoA:palmitoyl-[(hydroxy)phthioceranic acid synthase] methylmalonyltransferase (phthioceranyl-[(hydroxy)phthioceranic acid synthase]-forming)
Also called: msl2 (gene name); PKS2

Reaction:
(1) 8 (S)-methylmalonyl-CoA + palmitoyl-[(hydroxy)phthioceranic acid synthase] + 16 NADPH + 16 H+ = 8 CoA + C40-phthioceranyl-[(hydroxy)phthioceranic acid synthase] + 16 NADP+ + 8 CO2 + 8 H2O
(2) 7 (S)-methylmalonyl-CoA + palmitoyl-[(hydroxy)phthioceranic acid synthase] + 14 NADPH + 14 H+ = 7 CO2 + C37-phthioceranyl-[(hydroxy)phthioceranic acid synthase] + 14 NADP+ + 7 CoA + 7 H2O

Reactions in KEGG:
8 (S)-Methylmalonyl-CoA + Palmitoyl-[(hydroxy)phthioceranic acid synthase] + 16 NADPH + 16 H+ <=> 8 CoA + C40-Phthioceranyl-[(hydroxy)phthioceranic acid synthase] + 16 NADP+ + 8 CO2 + 8 H2O (R12380)
7 (S)-Methylmalonyl-CoA + Palmitoyl-[(hydroxy)phthioceranic acid synthase] + 14 NADPH + 14 H+ <=> 7 CO2 + C37-Phthioceranyl-[(hydroxy)phthioceranic acid synthase] + 14 NADP+ + 7 CoA + 7 H2O (R12381)

Substrates:
(S)-methylmalonyl-CoA; palmitoyl-[(hydroxy)phthioceranic acid synthase]; NADPH; H+

Products:
CoA; C40-phthioceranyl-[(hydroxy)phthioceranic acid synthase]; NADP+; CO2; H2O; C37-phthioceranyl-[(hydroxy)phthioceranic acid synthase]

Comment:
This mycobacterial polyketide enzyme produces the hepta- and octa-methylated fatty acids known as phthioceranic acids, and presumably their hydroxylated versions. Formation of hepta- and octamethylated products depends on whether the enzyme incorporates seven or eight methylmalonyl-CoA extender units, respectively. Formation of hydroxylated products may result from the enzyme skipping the dehydratase (DH) and enoylreductase (ER) domains during the first cycle of condensation [2].

Orthologs:
phthioceranic/hydroxyphthioceranic acid synthase (pks2, K12431)

History:
EC 2.3.1.287 created 2019

References:
Sirakova TD et al. The Mycobacterium tuberculosis pks2 gene encodes the synthase for the hepta- and octamethyl-branched fatty acids required for sulfolipid synthesis. J Biol Chem 276:16833-9 (2001) PMID:11278910
Gokhale RS et al. Versatile polyketide enzymatic machinery for the biosynthesis of complex mycobacterial lipids. Nat Prod Rep 24:267-77 (2007) PMID:17389997
Passemar C et al. Multiple deletions in the polyketide synthase gene repertoire of Mycobacterium tuberculosis reveal functional overlap of cell envelope lipids in host-pathogen interactions. Cell Microbiol 16:195-213 (2014) PMID:24028583
